Pathway: L-histidine biosynthesis
Organism: Mycobacterium sp. (strain KMS)

Class: Amino-acid biosynthesis

Sub-pathway: L-histidine from 5-phospho-alpha-D-ribose 1-diphosphate
Step 1 of 9: ATP phosphoribosyltransferase, gene hisG (Mkms_3207), UniProt A1UHU3, EC 2.4.2.17
  1-(5-phospho-beta-D-ribosyl)-ATP + diphosphate = 5-phospho-alpha-D-ribose 1-diphosphate + ATP [RHEA:18473]
  Cofactors: Mg(2+)
  Regulation: Feedback inhibited by histidine.
  Location: Cytoplasm
  Function: Catalyzes the condensation of ATP and 5-phosphoribose 1-diphosphate to form N'-(5'-phosphoribosyl)-ATP (PR-ATP). Has a crucial role in the pathway because the rate of histidine biosynthesis seems to be controlled primarily by regulation of HisG enzymatic activity.
  Evidence for the pathway: by sequence model
Step 2 of 9: Phosphoribosyl-ATP pyrophosphatase, gene hisE (Mkms_3208), UniProt A1UHU4, EC 3.6.1.31
  1-(5-phospho-beta-D-ribosyl)-ATP + H2O = 1-(5-phospho-beta-D-ribosyl)-5'-AMP + diphosphate + H(+) [RHEA:22828]
  Location: Cytoplasm
  Evidence for the pathway: by sequence model
Step 3 of 9: Phosphoribosyl-AMP cyclohydrolase, gene hisI (Mkms_3115), UniProt A1UHK1, EC 3.5.4.19
  1-(5-phospho-beta-D-ribosyl)-5'-AMP + H2O = 1-(5-phospho-beta-D-ribosyl)-5-[(5-phospho-beta-D-ribosylamino)methylideneamino]imidazole-4-carboxamide [RHEA:20049]
  Cofactors: Mg(2+), Zn(2+)
  Location: Cytoplasm
  Evidence for the pathway: by sequence model
Step 4 of 9: Phosphoribosyl isomerase A, gene priA (Mkms_3118), UniProt A1UHK4, EC 5.3.1.16, 5.3.1.24
  1-(5-phospho-beta-D-ribosyl)-5-[(5-phospho-beta-D-ribosylamino)methylideneamino]imidazole-4-carboxamide = 5-[(5-phospho-1-deoxy-D-ribulos-1-ylimino)methylamino]-1-(5-phospho-beta-D-ribosyl)imidazole-4-carboxamide [RHEA:15469]
  N-(5-phospho-beta-D-ribosyl)anthranilate = 1-(2-carboxyphenylamino)-1-deoxy-D-ribulose 5-phosphate [RHEA:21540]
  Location: Cytoplasm
  Function: Involved in both the histidine and tryptophan biosynthetic pathways.
  Evidence for the pathway: by sequence model
Step 5 of 9: Imidazole glycerol phosphate synthase subunit HisF, gene hisF (Mkms_3116), UniProt A1UHK2, EC 4.3.2.10
  5-[(5-phospho-1-deoxy-D-ribulos-1-ylimino)methylamino]-1-(5-phospho-beta-D-ribosyl)imidazole-4-carboxamide + L-glutamine = D-erythro-1-(imidazol-4-yl)glycerol 3-phosphate + 5-amino-1-(5-phospho-beta-D-ribosyl)imidazole-4-carboxamide + L-glutamate + H(+) [RHEA:24793]
  Location: Cytoplasm
  Evidence for the pathway: by sequence model
Step 6 of 9: Imidazoleglycerol-phosphate dehydratase, gene hisB (Mkms_3120), UniProt A1UHK6, EC 4.2.1.19
  D-erythro-1-(imidazol-4-yl)glycerol 3-phosphate = 3-(imidazol-4-yl)-2-oxopropyl phosphate + H2O [RHEA:11040]
  Location: Cytoplasm
  Evidence for the pathway: by sequence model
Step 7 of 9: Histidinol-phosphate aminotransferase, gene hisC (Mkms_3121), UniProt A1UHK7, EC 2.6.1.9
  L-histidinol phosphate + 2-oxoglutarate = 3-(imidazol-4-yl)-2-oxopropyl phosphate + L-glutamate [RHEA:23744]
  Cofactors: pyridoxal 5'-phosphate
  Evidence for the pathway: by sequence model
